# SAM regulon

Organism: Oceanobacillus iheyensis HTE831
Source: RegPrecise 3
Regulator type: RNA regulatory element
Size: 25 genes in 12 operons
Method: comparative genomics reconstruction; positions are relative to the first gene's start codon

Regulated operons:
Operon metK
  Element: ACTCTTATTCAGAGT... at -285 (score 79.7)
  metK (OB2314): S-adenosylmethionine synthetase (EC 2.5.1.6)
Operon OB2779-soxA
  Element: TTCCTTATCAAGAGT... at -308 (score 74.1)
  OB2779: Possible carboxymuconolactone decarboxylase family protein (EC 4.1.1.44)
  soxA (OB2778): Dibenzothiophene desulfurization enzyme A
Operon metN-metP-metQ
  Element: TCTCTTATCTAGAGC... at -227 (score 91.8)
  metN (OB2384): Methionine ABC transporter ATP-binding protein
  metP (OB2383): Methionine ABC transporter permease protein
  metQ (OB2382): Methionine ABC transporter substrate-binding protein
Operon metN3-metP3-metQ3-acy
  Element: TCTTATCTAGAGAGA... at -210 (score 78.3)
  metN3 (OB3163): Methionine ABC transporter ATP-binding protein
  metP3 (OB3164): Methionine ABC transporter permease protein
  metQ3 (OB3165): Methionine ABC transporter substrate-binding protein
  acy (OB3166): N-acyl-L-amino acid amidohydrolase (EC 3.5.1.14)
Operon metN1-metP1-metQ1
  Element: TAACTTATCCAGAGT... at -157 (score 72.1)
  metN1 (OB2100): Methionine ABC transporter ATP-binding protein
  metP1 (OB2099): Methionine ABC transporter permease protein
  metQ1 (OB2098): Methionine ABC transporter substrate-binding protein
Operon PF00465-metQ2-metN2-metP2
  Element: TCTCTTATTGAGAGT... at -230 (score 83.7)
  PF00465 (OB3328): Predicted alcohol dehydrogenase, iron-type
  metQ2 (OB3327): Methionine ABC transporter substrate-binding protein
  metN2 (OB3326): Methionine ABC transporter ATP-binding protein
  metP2 (OB3325): Methionine ABC transporter permease protein
Operon ssuE
  Element: TCTTATCGAGAGAAG... at -198 (score 85.2)
  ssuE (OB3079): FMN reductase (EC 1.5.1.29)
Operon bhmT
  Element: ACTTATCAAGAGAGA... at -180 (score 86)
  bhmT (OB0691): Betaine--homocysteine S-methyltransferase (EC 2.1.1.5)
Operon metY
  Element: TCTTATCAAGAGTGG... at -211 (score 85.9)
  metY (OB3048): O-acetylhomoserine sulfhydrylase (EC 2.5.1.49) / O-succinylhomoserine sulfhydrylase (EC 2.5.1.48)
Operon OB2640-metY2
  Element: TTTCTTATCATGAGA... at -282 (score 88.6)
  OB2640: transposase
  metY2 (OB2639): O-acetylhomoserine sulfhydrylase (EC 2.5.1.49) / O-succinylhomoserine sulfhydrylase (EC 2.5.1.48)
Operon metE2
  Element: ATTCTTATCCAGAGA... at -267 (score 89.6)
  metE2 (OB1054): Putative methionine synthase II (cobalamin-independent)
Operon OB3078-OB3077
  Element: TATCTTATCCTGAGA... at -188 (score 84.9)
  OB3078: Predicted sulfonate monooxygenase
  OB3077: Uncharacterized protein

Biological process: Methionine biosynthesis
Effector: S-adenosylmethionine
Regulator family: RF00162
Regulog: SAM - Bacillales
